Data on one enzyme class from the literature (BRENDA)

Substrates and products:
- enzyme has strict substrate specificity towards umbelliferone and dimethylallyl diphosphate, and a strong preference for the C6 position of the prenylated product (demethylsuberosin), leading to linear furanocoumarins. The C8-prenylated derivative (osthenol) is also formed, but to a much lesser extent; Petroselinum crispum [Karamat 2014]
- dimethylallyl diphosphate + umbelliferone -> diphosphate + demethylsuberosin; Ammi majus, Petroselinum crispum [Hamerski 1990, Karamat 2014]
- dimethylallyl diphosphate + umbelliferone -> diphosphate + osthenol (product: minor product besides demethylsuberosin, about 5% of the amount of demethylsuberosin); Petroselinum crispum [Karamat 2014]

Metals and ions:
- Ca2+, Co2+, Cu2+, Fe2+, Zn2+ cannot substtitue for Mg2+; Ammi majus [Hamerski 1990]
- Mg2+ (or Mn2+, required, with preference for Mg2+. Maximum activity at 10 mM); Ammi majus [Hamerski 1990]
- Mn2+ (or Mg2+, required. 10 mM, 87% of the activity with Mg2+); Ammi majus [Hamerski 1990]

Activators (+):
- Digitonin; Ammi majus [Hamerski 1990]

KM:
- 0.021 mM for umbelliferone (product demethylsuberosin, pH 8.0, 25°C); Petroselinum crispum [Karamat 2014]
- 0.025 mM for umbelliferone (product osthenol, pH 8.0, 25°C); Petroselinum crispum [Karamat 2014]
- 0.045 mM for dimethylallyl diphosphate (product osthenol, pH 8.0, 25°C); Petroselinum crispum [Karamat 2014]
- 0.079 mM for dimethylallyl diphosphate (product demethylsuberosin, pH 8.0, 25°C); Petroselinum crispum [Karamat 2014]

Function:
- physiological function (enzyme catalyzes the 6-prenylation of umbelliferone in the course of phytoalexin synthesis in Ammi majus cell suspension cultures in response to elicitor treatment); Ammi majus [Hamerski 1990]
- physiological function (expression in the coumarin-producing plant Ruta graveolens shows increased consumption of endogenous umbelliferone. Expression of the prenyltransferase and a 4coumaroyl CoA 2'hydroxylase gene in Nicotiana benthamiana, which does not produce furanocoumarins, results in formation of demethylsuberosin); Petroselinum crispum [Karamat 2014]

Expression:
- up-regulated (activity is induced rapidly by the addition of elicitor reaching a first maximum after 10-14 hr and a second maximum beyond 30 hr); Ammi majus [Hamerski 1990]
- up-regulated (expression in various parsley tissues is increased by UV irradiation, with a concomitant increase in furanocoumarin production); Petroselinum crispum [Karamat 2014]

Localisation:
- endoplasmic reticulum; Ammi majus [Hamerski 1990]
- membrane; Ammi majus [Hamerski 1990]
- plastid; Petroselinum crispum [Karamat 2014]

Enzyme: EC 2.5.1.139: umbelliferone 6-dimethylallyltransferase.
Synonyms: PcPT
MetaCyc pathways: linear furanocoumarin biosynthesis
Protein:
- Ammi majus [Hamerski 1990]
- PcPT (W0SKS3); Petroselinum crispum [Karamat 2014]

References:
[Hamerski 1990] Hamerski, D.; Schmitt, D.; Matern, U. Induction of two prenyltransferases for the accumulation of coumarin phytoalexins in elicitor-treated Ammi majus cell suspension cultures (1990), Phytochemistry, 29, 1131-1135.
[Karamat 2014] Karamat, F.; Olry, A.; Munakata, R.; Koeduka, T.; Sugiyama, A.; Paris, C.; Hehn, A.; Bourgaud, F.; Yazaki, K. A coumarin-specific prenyltransferase catalyzes the crucial biosynthetic reaction for furanocoumarin formation in parsley (2014), Plant J., 77, 627-638.